Type: synthetic organic

Targets:
epidermal growth factor receptor [EGFR] (inhibitor, inhibition; pIC50 6.9; human; PMID 33459024)
epidermal growth factor receptor [EGFR] (inhibitor, inhibition; pIC50 8.8; human; PMID 33459024)

Ligand: dosimertinib